Regulon: STE12 regulon
Organism: Saccharomyces cerevisiae S288c
Source: YEASTRACT+ (part 3 of 3)
Targets: 4465 genes: 2113 with DNA binding evidence, 3652 with expression evidence, 1300 with both
Sign: positive means that the factor raises the gene's expression
Systematic name: YHR084W
Product: homeodomain family transcription factor STE12

YOR364W, AMF1, FDH1, ERR1, PAU21, PBI1, YPL261C, CIN2, YPL182C, COX10, REV3, MEI5, YPL113C, FMP30, YPL080C, UBP16, YPL035C, YPL025C, ECM23, REC8, YPR014C, AGC1, CSR2, SRO7, YPR078C,
DBF20, KAR3, CYC3, PRP45, LTE1, VPS8, RFA1, DFP2, YAR060C, YAR061W, PKC1, YBL100C, BRN1, YBL077W, YBL073W, YBL071C, YBL070C, AST1, YEL1, TOD6, YBL053W, SAS3, YBL044W, STU1, APN2,
YBL012C, KAP104, GAL7, GAL1, CST26, YBR051W, MUM2, AKL1, ORC2, CNM1, PFF1, ECM33, TEC1, SRS2, SIP4, TRL1, EXO70, NET1, JEM1, BIT61, AIM22, LOH1, IRC18, SNX4, HCA4,
YLL017W, CSH1, GIP2

Microarray analysis - wt vs TF mutant (indirect evidence; Madhani 1999, PMID 10535956). Strain S288c. Condition: haploid-invasive growth conditions; Haploid cells grown in YPD rich medium. Genes negatively regulated (474):
YBR090C, TKL2, RTC2, CNS1, PCH2, AIM4, TDP1, RRT2, SRB6, TRS20, MTC4, RGD1, MRPL37, SDH8, EFM2, YBR277C, VBA3, PDI1, GID7, MXR2, GUD1, HBT1, MRPL11, YDL199C, GID12,
UGX2, TMA17, YDL086W, YDL057W, MBP1, FAD1, MTF2, PRP11, YDL023C, ATG31, ENA1, YOS9, RRG1, MSH6, YDR102C, SPO71, PLP1, NUP42, COQ4, AHA1, ADK1, BTT1, RMD5, MTH1, MRX10,
CFT1, PIB1, ASP1, MRP1, BCS1, RGA2, NKP1, ATO3, SHE9, NCB2, YDR417C, RAD30, CAD1, MRPL28, TRS31, YDR476C, LCD1, SAM2, YRF1-1, SOM1, HHY1, SDD1, AFG1, TCA17, IES6,
GTA1, GDA1, CYC7, UTR4, VAB2, HEM14, GAL83, MIG3, YER034W, PHM8, PET117, PCL6, THO1, VHR2, ICL1, VTC1, PTP3, AIM9, UBP9, MAM1, AVT6, SCS2, RPS26B, RTR1, MAG1,
LSM5, PEA2, GCG1, BRR2, SNZ3, DAK2, AGX1, BUD27, YFL012W, SMC1, YFH7, IGD1, HIS2, PTR3, QCR6, IRC6, HAP2, YGL230C, MTC3, GCN1, COX13, COX4, YGL185C, GTS1, RCK1,
ITC1, ARO5, RMD9, VPS73, YGK1, KXD1, PUS2, DUO1, DST1, KAP122, CUL3, RME1, YGR045C, TFC4, YGR054W, PEF1, SPR3, YGR079W, SHY1, YGR115C, YGR130C, CBF2, YGR176W, SNG1, YCH1,
SLI1, RSM27, YAP1802, MPC3, MTM1, YGR265W, MUP3, ECM29, SNF6, APM2, ETP1, MRP4, TCD1, YHI9, PCL5, LSM12, SPL2, DSE2, PEX28, LIN1, PEX18, MTG2, ATG7, FMO1, AIM18,
NIT1, YIL163C, POT1, MLP2, TPM2, SDP1, SLM1, SGA1, FMC1, PRK1, SNP1, YIL055C, YIL054W, AGE2, CST6, DSN1, DAL81, YIR040C, REE1, RCY1, PRP21, ATG36, VPS35, INO1, IRC9,
PBS2, BCK1, COX16, MET3, CAL4, PEX39, ESS1, TES1, YJR020W, MLO127, CYC1, HOC1, ACF4, SFC1, ABM1, IBA57, STR2, MCM22, HIR3, YJR154W, YKL222C, MCH2, FRE2, PEX1, ACP1,
DPH2, YKL169C, KKQ8, MRP49, KDX1, RCN1, CTK1, YKL118W, APE1, CUE2, CAB3, SRX1, SMY1, NUP100, OAR1, IXR1, URA6, CDC16, RAM2, ATP7, BYE1, MEH1, RSC4, YKR015C, BCH2,
DAL80, CAF4, TRK2, RHO4, LAS1, GPT2, SIS2, MSA2, TGL4, ESL2, GEX2, MHT1, HSU1, AQY2, ENT4, YLL037W, SSA2, SOF1, SFI1, YLR001C, SSK1, TEN1, GAT3, PML1, MNL2,
SIC1, XDJ1, GEP5, ICT1, YLR108C, AVL9, SRN2, USB1, SLX4, TIS11, YLR140W, GID11, STM1, YLR159W, YLR161W, MAS1, SHH4, SEC10, DPH5, PBA1, MSS51, QRI5, ENT2, CDC123, IFH1,
TOP3, CQD2, HAP1, HSP60, CMG1, CTS1, ECM38, CDA2, BUD6, TMA10, NMA1, YLR338W, PSY3, FBP1, NAM2, ART10, AFG2, PUN1, TDA5, MRPL4, YLR462W, YLR463C, TAF8, CTK3, RAD10,
UFO1, YML083C, WAR1, IMD4, PRP39, LFT1, CGI121, TSA1, YML6, NSE5, YML018C, ERG6, MIX17, AIM34, HXT2, SOK2, PEX12, MSN2, YET2, FAR3, FET3, SAM37, ARG7, SDD2, EUC1,
DPI35, ERG29, LDO45, YIM2, MLH1, PAI3, ADD37, RTP1, YMR187C, RPL36A, ICY1, VTI1, ROT1, MGL2, ERG8, FMP42, FSH2, MTF1, YMR245W, FCP1, AEP2, ELP6, YMR326C, COS1, HXT14,
CAF120, SEC2, LTO1, SIP3, NAR1, MER1, SWT21, MDG1, YNL109W, YPT53, YNL092W, YNL089C, SNN1, YNL034W, SSN8, YNL017C, ATO2, ATP23, DSE4, PAU20, CSS3, YOL099C, MPD2, SDH5, INP54,
MSE1, DNL4, AUS1, DDL1, DFG16, HMS1, HIR2, GLO4, RSB1, RTS2, CRC1, RGS2, YOR111W, CEX1, RUP1, SPP2, ATG40, PNS1, YRR1, SSP2, TPO4, UAF30, YOR296W, PDR10, SCD5,
YOR345C, RDR1, PAU22, YPL251W, GAL4, ENV7, GRE1, IPL1, YPL205C, YIG1, PRM3, SET6, RAD53, RRD2, MKK2, SPP1, RNY1, YPL073C, MUK1, HTC1, YPL039W, SMA1, HST2, AEP3, PDH1,
ICL2, YPR027C, TIP41, YPR064W, MED1, VPS69, YPR092W, NOC4, QCR2, HPA2, PEX22, GEM1, RBG1, YAL004W, YAT1, MRPL16, APL3, HEK2, ETR1, FIG1, FMP23, YBR053C, YJL067W, LYS20

Microarray analysis - wt vs TF overexpression (indirect evidence; Chua 2006, PMID 16880382). Condition: Cells grown in selective medium supplemented with 2% raffinose before induction with 2% galactose for 3 h. Genes positively regulated (275):
HPC2, AAG1, THI2, ARO4, SPO23, SHG1, PHO89, HMLALPHA2, GID7, GRX1, FUS1, RVS161, MATALPHA2, FIG2, HMRA2, YCR102C, PAU3, HBT1, MRX19, PCL2, RAM1, NUR1, NDE2, MRP10, RAD28,
NRG1, RRG1, PET100, AFR1, YDR124W, HSP42, SND1, RVB1, REF2, GCD6, TCP1, YDR249C, DIN7, GCN2, GPI11, YDR338C, STE14, ECM11, TOM1, PFA5, MFA1, IRC4, YDR541C, PAU10, GDA1,
YEF1, YEL023C, HEM14, YER039C-A, CAJ1, ICL1, ICP55, YER079W, VFA1, YER138W-A, UBP5, PUG1, DDI3, STE2, PAU5, YFL012W, AUA1, MSH4, ROG3, SMC2, PAU11, ADH4, HFM1, COG1, YRB30,
YGL159W, MF(ALPHA)2, YBP2, PRM8, AGA2, PMA1, SNU71, ACB1, ROM1, PEX8, DBF2, DRN1, VAS1, TPC1, CLD1, YGR111W, SHY1, DAM1, ECL1, TIF4631, RNH70, SCW4, PAU13, YHL026C, RIM4,
SLT2, LRP1, STE12, RTC3, HXT5, SFB3, YHR112C, CHS7, OYE2, YHR210C, PAU14, SOA1, TMA108, OM45, RNR3, PRM2, BAR1, PAU15, PAU1, YJL218W, LAA1, ASG7, AVT1, SAG1, RAV1,
HOC1, ATP2, PAU16, URA1, HYM1, PMU1, OAC1, GFA1, APE1, RRP14, PHD1, DBP7, SPO14, YSR3, ECM4, MSA2, PAU18, FRA1, PAU17, SPO75, PAU23, NFG1, EMP46, YPS1, YLR159W,
CRR1, FRE1, THI7, SMD2, EXG1, GAS2, CSR1, CTR3, VPS36, DCK1, SST2, FMP27, YLR456W, YLR460C, PAU4, BUL2, PML39, PRM6, RRN11, TRM12, MAC1, MIH1, AIP1, CTF13, SNZ1,
HSH155, SCW10, FKS3, PAU19, DDI2, CLA4, MRX6, RIM21, WSC2, PRM1, ALP1, BSC4, ORC5, ALG9, YNL208W, YNL195C, CHS1, MFA2, DCP2, NIS1, BOP3, IDP3, ATG3, LRO1, CSE2,
PPG1, AGA1, BIO4, BIO3, MNT4, PAU6, PAU20, HPF1, ATG34, IRA2, NOP12, TLG2, PLB3, DNL4, AUS1, RTS1, GLO4, TMC1, TGL5, CIM1, AFI1, THI80, MPC54, DCI1, THI72,
TOA1, STE13, RCN2, MCT1, ABP140, CLP1, HUA2, FAA1, PDR10, TYE7, RDR1, PAU21, PAU22, BBP1, APL5, PRM3, GUP2, MF(ALPHA)1, REV3, ATG29, PRM4, ISU1, ALD6, ULP1, HAL1,
CMR3, ATG11, SPE3, MED1, YPR078C, RGC1, THI22, KAR3, GPH1, SGV1, HDA3, GDB1, CLN3, DRS2, PAU7, PHO11, YEL1, SAS3, MOH1, FUS3, FIG1, NRG2, SPT7, NUP82, YML100W-A

Microarray analysis - wt vs TF overexpression (indirect evidence; Chua 2006, PMID 16880382). Condition: Cells grown in selective medium supplemented with 2% raffinose before induction with 2% galactose for 3 h. Genes negatively regulated (35):
RPL35A, SFA1, SHU2, CCW22, HVG1, FCY22, MET6, YGL176C, RPL28, FMP48, RGI2, NUC1, PIR1, RPC25, MDM35, MMP1, RPL22A, PUT1, ADY4, FBP1, HOF1, RCH1, RSN1, PDR17, ATX1,
IBD2, RAS2, CRZ1, ARG1, IFM1, RPB11, CYT1, YTM1, TGS1, YBR071W

Microarray analysis - WT vs TF Deletion (indirect evidence; Heise 2010, PMID 20118212). Strain YHUM1700. Condition: Grown in SC medium lacking leucine and histidine with 2% glucose. For each strain two independent colonies were used. Overnight cultures were diluted into 30 ml of fresh SC medium to an OD600 of 0.25 and grown to an OD600 of 1 at 30°C. Transcription factor gene deletion in Δtec1 mutant. Genes negatively regulated (132):
TKL2, UMP1, PCS60, ABD1, ARE1, YDL241W, YPD1, VCX1, YFH1, PBP4, MRP10, HEM13, ALT2, PPM1, TLG1, YDR476C, VPS60, SLD5, AFG1, URA3, PRE1, YPT31, MAG1, RAD24, SAD1,
YFR018C, CDC26, OSW7, YGL159W, MRM2, PCL10, TYW3, MIG1, ERG26, CUL3, YGR035C, SCM4, COX18, UTP22, THI4, ATF2, TRX2, RTA1, GND2, MTM1, SAY1, ERG11, SAM35, BZZ1, IGO2,
SOL3, AIM46, CRG1, YHR210C, POG1, QDR1, MMF1, SNL1, TOH1, YAE1, AIM25, TIM8, LOS1, YKT6, PIR3, KDX1, KTR2, SOF1, THI73, SPT8, ERG27, SEN2, PUS5, YLR225C, YPT6,
NEJ1, YSH1, CHS5, RPS25B, RPN13, VMA6, YML119W, RAD52, PPZ1, HOF1, RCH1, ARA2, SOV1, RCO1, VPS20, YMR206W, MGL2, TRI1, PFA3, PDR17, ORC5, MPA43, CSE2, MNT4, RIB4,
MDH2, SMF1, SHR5, MIM1, MDM12, ARF3, PFY1, NPT1, GPN2, MOD5, FSH3, CIR2, APL5, MET12, ICL2, ATG11, NAT3, AOS1, SNC1, CYS3, KIN3, YAR066W, YAR075W, PAU9, HOI1,
UBP13, SEC17, GPI18, AIM22, YFL041W-A, YNR075C-A, YBL101W-C

Microarray analysis - WT vs TF Deletion (indirect evidence; Heise 2010, PMID 20118212). Strain YHUM1700. Condition: Grown in SC medium lacking leucine and histidine with 2% glucose. For each strain two independent colonies were used. Overnight cultures were diluted into 30 ml of fresh SC medium to an OD600 of 0.25 and grown to an OD600 of 1 at 30°C. Transcription factor gene deletion in Δtec1 mutant. Genes positively regulated (139):
RTC2, SLI15, AAG1, ERT1, SRB6, KAR4, FUS1, HCM1, CDC50, RRI1, AIT1, MSH5, RAM1, UBC9, YDL057W, SIR2, PDS1, YDR124W, YDR131C, REF2, MNN10, YDR249C, CHL4, GIC2, SWR1,
SPC110, EAF1, STE14, MFA1, GIN4, UTR2, IRC22, MNN1, THO1, NUP157, MAM1, BEM2, RGD2, ACT1, GYP8, STE2, TAF6, RMD9, ALG2, YBP2, PKP2, PRM8, CWH41, ATE1, MSB2,
AMA1, SCW4, COS8, GPA1, FSH1, STE12, YIL165C, PRM5, PRM2, BAR1, YIL014C-A, MNN5, MNN11, ASG7, FAR1, PBS2, YJL118W, VTC4, ILV3, HOC1, GRR1, URA8, ILM1, IML1, TRP3,
STE6, TPO5, APL2, HSL1, MUD2, SPC42, CCE1, PRY2, SPC34, AFB1, NFG1, YLR152C, TOS4, ORM2, RPS22B, SST2, PDP3, VAN1, AIM33, PRM6, KAR5, SPT21, FUS2, TAF9, SCW10,
PRM1, DSL1, KEX2, MFA2, SPC98, NIS1, BOP3, YNR021W, PPG1, AGA1, SPO21, CRT10, MSE1, ETT1, CDC31, FEX1, CLN2, CIN2, IPL1, PRM3, PRM4, HHO1, MFM1, ECM23, FHL1,
PEX22, IMD1, YBL029W, FUS3, MUM2, TIP1, ECM33, ARG2, LOH1, YIL082W-A, LSO1, YLR312C-B, YNL042W-B, YAL037C-A

Microarray analysis - wt vs TF mutant (indirect evidence; Chavel 2010, PMID 20333241). Strain SIGMA1278b. Condition: wt and DELTAste12 cells cells containing an activated allele of MSB2 were grown in YEP-GAL for 6h, at which point cells were examined by microscopy for the characteristic filamentation response. Genes negatively regulated (132):
AGP2, AAG1, SHM1, PCA1, PDI1, RNQ1, AGP1, ILV6, PGK1, HSP30, DHH1, YDL096C, IDP1, PSA1, MRH1, PST1, LCB2, SED1, KGD2, HEM1, UTR2, RIP1, ALD5, MET6, YFL066C,
YFL032W, HAC1, HXK2, CLG1, CHC1, PMR1, SCS3, OLE1, PMA1, ERG25, LSB1, YGR160W, ERG1, RNR4, HIP1, ZUO1, ERG11, ARG4, GND1, YHR218W, YPS6, YIR044C, CPS1, INO1, VTC4,
CCT8, ILV3, JSN1, BUD4, DMO1, ATP2, SAC1, ASH1, GPM1, SDH1, HAP4, MAE1, UTH1, SHB17, NAP1, PTR2, YLL053C, SDH2, SSA2, IZH3, YPS3, EMG1, SKG3, MMR1, NCW2,
NOP56, RCK2, YEF3, ACO1, FKS1, KAP95, ILV5, SEC61, COQ5, HMG1, PLB1, ERG5, SEC14, YHM2, SCS7, EGT2, MCK1, LAP3, YNL190W, YGP1, MLF3, SUN4, PUB1, DSE4, HRP1,
ARG1, PLB3, SLG1, CYT1, GCY1, SFL1, GAC1, DED1, SRL1, NOP58, PRO2, DIP5, ATG41, YPL238C, FAS2, FLC1, PPQ1, PEP4, KES1, HTC1, PMA2, SVL3, YME1, TIF5, RBG1,
IMD1, YBL112C, YBL111C, YBL100C, SLA1, MNN2, YRO2

Microarray analysis - wt vs TF mutant (indirect evidence; Chavel 2010, PMID 20333241). Strain SIGMA1278b. Condition: wt and DELTAste12 cells cells containing an activated allele of MSB2 were grown in YEP-GAL for 6h, at which point cells were examined by microscopy for the characteristic filamentation response. Genes positively regulated (59):
YSY6, YBR206W, HMLALPHA2, YCL065W, MATALPHA2, HMRA2, FMP16, SHU2, YDR154C, STE14, MFA1, CYC7, YEL028W, URA3, HVG1, RGI1, SBH1, YER121W, STE2, IRC6, YGL177W, MPC1, YGL052W, RIM8, THG1,
MVB12, BNS1, FYV4, CHS7, SOA1, BAR1, EST3, RPL39, BUD19, MRPL49, YJR157W, MRP49, MRP17, AIM29, FLO10, COX17, NFG1, NRS1, LCL2, SMD3, YKE2, BLS1, MRPS8, YMR304C-A, LSM7,
MRPL50, RRT8, YOR102W, PNS1, CHP1, PPT2, ARL3, SNT309, STU1

Microarray analysis - WT vs TF Deletion (indirect evidence; Pimentel 2012, PMID 22616008). Strain PC538. Condition: hyperactive: Grown in YEP-GAL for 6 h and cells were examined by microscopy for the characteristic filamentation response. Cells expressing a hyperactive allele MSB2-Δ100–818. Transcription factor gene deletion. Genes negatively regulated (71):
PHO3, UBS1, YBR209W, SLX1, LSB5, FUS1, FRM2, LDB16, YCR022C, FMP45, PRR2, YDL186W, DLD1, YDL071C, GPD1, YDR114C, NBP2, DPL1, SPS2, FIT1, YER039C-A, PTP3, RTR1, YFL051C, YGL118C,
NPY1, YGL034C, CUL3, PRP18, YGR011W, YGR051C, YGR107W, CLD1, COG2, YHL042W, YSC83, YIL055C, YIR020C, YJL202C, ASG7, YJL022W, YJL007C, MST1, RMA1, SPC34, TVP38, GPI13, THI73, PML1, YLR108C,
HRD3, NIT3, GIM5, YMR172C-A, DDR48, PAI3, TRS130, YMR253C, MER1, YNL195C, LAG2, HIS3, KRE5, YOR365C, RDS2, LCL1, SGF11, YPR078C, FLO1, YAR064W, YJL032W

Microarray analysis - WT vs TF Deletion (indirect evidence; Pimentel 2012, PMID 22616008). Strain PC538. Condition: overexpressing: Grown in YEP-GAL for 6 h and cells were examined by microscopy for the characteristic filamentation response. Cells overexpressing MSB2. Transcription factor gene deletion. Genes negatively regulated (750):
PHO3, YBR096W, CBP6, PTC4, ATG42, ARA1, POP7, PEX32, NPL4, LDH1, KTR3, OM14, YBR242W, ALG7, SDH8, HSM3, SAF1, DUG2, VBA2, SUL1, COS2, POF1, PDI1, LSB5, MXR2,
CDC10, RVS161, YCR023C, SLM5, ERS1, GIT1, ADH7, COS7, GUD1, BRE4, PTP1, FMP45, PRR2, YDL199C, NUS1, DLD1, UGX2, CDC36, RDI1, PPH21, VCX1, PCL2, YDL124W, ATG20, DUN1,
GET3, RPN6, ASM4, YDL057W, MCH1, FAD1, PUS9, MRX9, CDC7, PTC1, RCR2, MAF1, YDR034C-A, ENA5, ENA2, ENA1, VMS1, DET1, DBF4, UBC5, YDR061W, LCB2, PAA1, AFR1, SLU7,
GRX3, TVP15, ALT2, APC4, MRX16, RGP1, PEX7, ENT5, CDC37, STB3, CSN9, ADR1, SPR28, PEX5, TRS23, PAM1, RMD5, CTA1, YDR262W, CCC2, MRX10, DPL1, PEX3, YDR338C, YPS7,
TRP4, ARH1, RGA2, ATO3, URH1, STE14, YDR415C, YDR426C, RPN9, BNA7, GPI17, TFB3, MFA1, UGO1, PHO8, ITR1, SPG3, PSP1, GIN4, EUG1, SNA2, CAB1, HSP31, FIT1, STL1,
FDC1, YRF1-1, YEL077C, YEL075C, PRB1, HHY1, HAT2, AFG1, IES6, HYP2, URA3, GLC3, PMI40, FAA2, YER034W, HVG1, ISD11, YER066C-A, PTP3, AIM9, AIM10, TRP2, RAD51, RTT105, SHO1,
YER121W, GDI1, YER138W-A, RTR1, DDI1, COG3, TMT1, DMC1, YER181C, YER189W, AQY3, EMP47, ACT1, AGX1, CAK1, CAF16, STE2, HSP12, YFL006W, UBP6, HIS2, PTR3, QCR6, ERJ5, KEG1,
IRC6, RET2, MNT2, HXK2, RTG2, ANK1, DOC1, VID30, COG1, YGL214W, SKI8, YPT32, POX1, ARO8, YGL199C, COX4, YGL185C, GTS1, YGL177W, AIM14, MRM2, RSM23, MET13, MON1, ARO5,
TAF6, RMD9, VPS45, NBP35, MPC1, ALG2, PKP2, RPT6, RIM8, OCH1, LEU1, RPN14, CUL3, ECT1, MCY1, SNU71, EAT1, YGR016W, THG1, MSP1, ERV1, TIM21, KSS1, NQM1, TWF1,
DBF2, PCP1, CLD1, YGR117C, MEP1, THI4, GPC1, YGR153W, GTO1, MRPS35, MSM1, YGR182C, CRH1, SMI1, SPG1, YAP1802, MPC3, LSC2, BRF1, RIE1, COS6, YHL049C, COS8, PXP3, YHL042W,
ARN1, SNF6, APM2, YHL008C, HSE1, OSH7, GPA1, ERG11, DIA4, YSC83, ARG4, SMF2, STE12, PAL2, BIG1, TRR2, BZZ1, DMA1, ECM14, YHR138C, SPO12, TDA11, PEX18, ATG7, PTH1,
ERG9, RPN10, PPX1, YHR214W, SOA1, SUC2, POT1, GUT2, AXL2, TPM2, RPI1, PRM5, MOB1, YIL100W, SGA1, RCI37, SPO22, HOP1, YIL060W, YIL055C, MET30, PKP1, TED1, CAP2, VID28,
BAR1, DOT5, EST3, FAA3, YIR016W, FLO11, YIR043C, YIR044C, SWE1, MNN5, CPS1, ERG20, IDS2, SFH5, YAK1, MDV1, SET4, LSB6, CHS6, YJL022W, VTC4, APL1, GPI14, TES1, ANB1,
MNN14, NTA1, ARP3, BNA2, ACF4, JSN1, FIP1, SFC1, YUH1, YJR114W, YJR115W, STE24, ILM1, IBA57, EFM3, YJR149W, YJR157W, COS5, JEN1, URA1, STE6, CBT1, YKL202W, MNN4, HYM1,
PXA2, COY1, ZRT3, DBR1, MRPL31, RCI50, PGM1, YPK1, APN1, YKL107W, GFA1, CWP2, YKL091C, HOT13, YET1, NFU1, GPX1, SWD2, ATP7, CAP1, OSH6, FOX2, PRY2, HEL1, VPS51,
BCH2, KAE1, GAP1, FMP46, TRK2, HFL1, KTR2, TFA2, ECM4, TVP38, PXL1, PCK1, SKG1, FLO10, YLL066C, MHT1, JLP1, YLR001C, LOT6, AAT2, AFB1, NFG1, EMA19, NRS1, ERG3,
MEF1, XYL2, RAX2, ARP6, SUL2, ICT1, ERG27, CLF1, GID11, SEC10, IDP2, YLR177W, ATG26, PEX13, HRD3, CLB4, YLR225C, VPS34, CSC1, SSP120, HAP1, PDR8, PUT7, ECI1, ECM38,
ACO1, ATG39, CDC3, BUD6, YLR326W, NMA1, JIP3, MID2, YLR334C, VRP1, ORM2, BUD8, ATG33, VPS38, MDM30, FBP1, REH1, STE23, URA4, RPN13, DCK1, NGK1, YLR462W, YLR463C, YLR465C,
YML133C, YML131W, MSC1, DAK1, SMA2, SML1, CMP2, CYB2, CAT2, VPS71, ERG6, GLO1, VRL1, MIX17, MVP1, HXT2, PEX12, FAR8, RSF1, STB2, AAC1, SAM37, ARG7, ISF1, MTG1,
SPG4, HFD1, ASI1, ERG29, YMR141C, NDE1, YMR158C-A, ALD3, ALD2, DDR48, HSC82, YMR187C, SPG5, MRPL24, VTI1, CIK1, CLN1, RAD14, ERG2, YMR206W, ERG12, YMR209C, MGL2, ERG8, FMP42,
FUS2, TAF9, YMR265C, RSN1, GPI12, LCB1, LIP1, YME2, UBP15, SCW10, SNO4, YMR326C, PEX6, KRE1, PHA2, RFC3, WSC2, MET2, RAD50, MPA43, YNL234W, CNM67, ATG4, ALG9, YNL208W,
YNL195C, YNL165W, ASI2, NSG2, FYV6, FAR11, CYB5, YAF9, AVT4, YNL095C, YNL092W, RHO2, TCB2, COG5, YNL043C, IDH1, YNL011C, IDP3, ASI3, RCF2, PPG1, ZRG17, YNR042W, MVD1, AGA1,
LYS9, BDS1, PEX11, PSF3, RIB4, MDH2, MCH4, SKM1, MSB4, INO4, YOL106W, NDJ1, MPD2, PHM7, ATG19, RRT8, NTG2, NGL1, OPI10, SIL1, LAG2, TOS7, HRD1, COQ10, CSI2,
SLG1, STI1, CYC2, LPL1, YNG1, CYT1, UFE1, YVC1, ECM3, OST2, VAM3, INP53, VPS17, RUP1, ARP8, LSC1, SLP1, ISN1, PNS1, GET4, MED4, HEM15, DCI1, PEX27, HIS3,
STE4, SAS5, AIM41, ODC2, DGA1, CLP1, HUA2, YOR292C, YOR296W, RAX1, SFG1, FAA1, FRT1, YOR325W, PDR10, MRS2, CIR2, PIP2, YOR365C, RDR1, YOR389W, HSP33, HSP32, YPL278C, FUM1,
CUB1, APM1, ENV7, FMP40, HRR25, TPK2, YIG1, MIY2, CUP9, COX10, ATG29, SET6, SVS1, YPL162C, BEM4, YPL150W, PPT2, FRK1, ISU1, SPC29, RNY1, DBP1, YPL114W, YPL113C, PEX25,
ATG21, PNG1, LGE1, ERG10, HST2, TAF3, PDH1, YPR003C, HAL1, ICL2, CCL1, ATH1, TIP41, SMK1, BRR1, ISA2, TKL1, OPY2, YTH1, DBF20, AXL1, ANT1, MSS18, YPR148C, NCE102,
YPR150W, NCA2, BSP1, SEC23, HPA2, YPR203W, BDH2, ACS1, CYC3, FUN19, MDM10, TFC3, ERP1, SWD1, YAR064W, YAR066W, YBL112C, YBL107W-A, AVT5, UBP13, SHP1, SEC17, MOH1, RRT1, MRPL16,
STU1, PET9, YBL029W, PEP1, FUS3, PDR3, YBR013C, GRX7, ETR1, CSG2, FAT1, TCM62, GIP1, ZTA1, MRX18, MUM2, TIP1, HSP26, TEC1, RFC5, ALY2, TAX4, JEM1, BNA3, IKS1,
UBX6, RTT101, AIM22, BET4, YPL276W, FDH2, YBL005W-B, YER160C, YEL076C, IMP21, YFL002W-A, YAR010C, YJR028W, YJR026W, YLR035C-A, YML045W, YML040W, YMR045C, YBR012W-A, YBR012W-B, YCL020W, YHR214C-B, YJR029W, YMR050C, YMR051C

Microarray analysis - WT vs TF Deletion (indirect evidence; Pimentel 2012, PMID 22616008). Strain PC538. Condition: overexpressing: Grown in YEP-GAL for 6 h and cells were examined by microscopy for the characteristic filamentation response. Cells overexpressing MSB2. Transcription factor gene deletion. Genes positively regulated (555):
VMA2, SUP45, RPB5, MCM7, YBP1, ROT2, VHC1, AAG1, HIS7, SPO23, TSC10, CHK1, YBR284W, HAB1, KRR1, SPB1, APA1, KTA1, RRP7, LEU2, GBP2, CIT2, PGK1, SNT1, TAH1,
HCM1, RSA4, SSK22, PAT1, TRX3, TUP1, YCR087W, CDC39, NOP6, ACK1, YDL186W, PCL9, GLT1, FAP7, SAS10, UBP1, BUG1, PMT5, RXT3, BRE1, AHK1, BDF2, STP4, SIT4, YDL038C,
SLM3, DBP10, NOP1, MRH1, HEM13, BAP3, PST1, TGL2, MAK21, AIM7, PPH3, RRP8, RLI1, MSH6, TMN2, ARO1, YDR133C, MKC7, SSY1, SUP35, UBC1, RVB1, RKM2, HEM1, AMD2,
YDR248C, YAP6, HEL2, RSC3, SUM1, UTP4, ESC2, BCS1, SXM1, YDR396W, HKR1, ADA2, GUK1, STP1, SPP41, RMT2, SNM1, YDR514C, DLD3, SIT1, POL5, MAK10, GTA1, GDA1, UTR2,
RAD23, VMA3, MNN1, TMA20, TIR1, PRO3, GCD11, SMB1, YPT31, YEN1, ERG28, ACA1, TPA1, FCY2, FCY21, RNR1, UTP7, UBP9, PRS2, SPR6, YCK3, NSA2, SAK1, PMD1, LSM5,
SPT15, UBP3, MYG1, YER158C, GRX4, BMH1, ALR2, OTU1, RPL22B, SAD1, YPS5, CSE1, SAP4, MTC3, VRG4, CLG1, VAM7, MCM6, YGL176C, SLD3, VPS73, LSG1, DBP3, AFT1, RPB9,
PYC1, MIG1, KAP122, PUF4, PMA1, VMA7, RME1, TFC4, ART5, YGR079W, GCD2, UTP22, RRP46, NOP7, SRB5, CLB1, PPT1, UTP8, CYS4, TIF4631, TYS1, HIP1, YPP1, ELP2, SER2,
YGR210C, ZPR1, CCH1, AZR1, KEL2, SDA1, MGA1, YGR259C, FOL2, YOR1, IMA1, MAL13, RIM101, YHL026C, NPR3, YHL012W, STE20, TDA3, CIC1, CUP1-1, CUP1-2, CPR2, SSF1, DYS1, LRP1,
KSP1, SAM35, IPI1, GAR1, YHS7, SPS100, YHR140W, MTC6, SOL3, PRP8, THP2, UTP9, IMA3, ESL1, SSL2, FLX1, TAO3, MET18, RRT14, KTR7, AIR1, EFM4, GPP1, SYG1, HIS6,
SNL1, PDR11, SGN1, DAL2, DAL7, HYR1, YPS6, YJL220W, HXT9, YJL213W, CBP1, UBP12, YJL193W, MNN11, ASG7, SET2, HAL5, RPA34, NCA3, GZF3, UTP10, IME2, YJL017W, MPP10, POL31,
HUL4, ISY1, RAD7, CCT5, TOR1, MIR1, JHD2, MET5, HIR3, YJR146W, YRA2, YKT6, DPH2, FAS1, SNU114, EBP2, SRP102, GPM1, RPC25, LTV1, RMA1, RRN3, OAC1, ABF1, CWP1,
MUD2, MNR2, FBA1, MAE1, BYE1, RSC4, IRS4, SAP190, MSA2, RPF2, NUP133, SRP40, PTR2, BAS1, GEX2, FRE6, COF1, RIX7, HSP104, COX19, YEH1, SPO75, ORC3, NOC3, SSL1,
PPR1, ADE16, YLR036C, PDC1, FCF2, MNL2, BUD20, XDJ1, YLR112W, HOG1, TML25, DCN1, DIP2, ZRT2, YLR179C, EMG1, SKG3, TUB4, UTP13, IFH1, MAP1, NDL1, YSH1, YLR278C, NNT1,
EXG1, RSC2, ROM2, ELO3, IKI3, AFG2, BDF1, DUS3, CTR3, INA1, YLR419W, ECM30, PAU4, PGA3, TAF13, VPS9, UFO1, YML082W, TDA9, CFF1, CPR3, RRN11, RCF1, YML018C, PLB2,
PLB1, CLU1, ERB1, UBX4, ADH3, NPL6, UTP15, ADE17, CIN4, MMT1, SPT21, RGM1, GAS3, SKY1, RRP5, PET111, TRM732, SCS7, HAS1, JNM1, PSE1, EGT2, KRI1, POP3, LYP1,
PDR17, RPA49, NAR1, PDR16, PPN2, UBP10, MRPL19, YNL179C, TDA7, RIA1, YCK2, RPC31, YNL134C, NMA111, YNL114C, NOP15, LAT1, TOM7, SUN4, GCD10, OCA2, POR1, BOP3, RLP7, RPC34,
ACC1, TIM23, SOL1, TRM112, BRE5, ESF2, HOL1, DSE4, YOL162W, ENB1, IMA2, HXT11, HPF1, CTR9, PPM2, PFK27, ALR1, HRP1, MSN1, PAP2, WSC3, ITR2, ADH1, MDM20, HST1,
DIS3, TAT2, IRC10, RRP6, UTP23, TSR3, WHI2, ETT1, CKA2, BUD21, ATX2, VPS21, CMR2, RAS1, YOR105W, LEU9, RIO1, YOR121C, SFL1, MTR10, SEY1, SWT1, RPS28A, DED1, NOC2,
RET1, SPR2, WTM1, SSP2, ENV9, TMA16, CDC31, YOR283W, RRS1, RRG7, MCH5, RPA43, RPA190, SOG2, GDH1, YOR387C, DIP5, KEL3, VMA11, USV1, CET1, NEW1, FLC1, BMS1, NIP7,
SRP72, TRE1, CDC60, AIM44, POC4, MKK2, TBF1, NAN1, SYH1, RPS6A, YTA6, YPL068C, VPS16, NOP4, YPL039W, CHL1, RPA135, TIF6, ARP7, TIF5, YPR050C, NHP6A, FCY1, SPE3, MRPL51,
FHL1, RPC40, PIS1, CLB2, RRP9, MEP3, RRP15, TDA6, TIF3, JIP5, YPR170C, VPS4, PZF1, RPC82, ECM1, PEX22, CDC19, YAL037W, FUN12, POP5, MAK16, FUN14, YAR068W, YBL083C, ALG3,
NUP170, PRX1, KIP1, PIN4, YBL036C, NCL1, ACH1, RRN6, RER2, OLA1, YPK3, HMT1, YRO2, PRP6, TRM7, NRG2, BAP2, RDH54, YBR075W, ECM8, RPG1, PRY1, PRY3, APQ13, NUP82,
MTR4, GYP6, NSP1, NUP192, HCA4

Microarray analysis - WT vs TF Deletion (indirect evidence; Pimentel 2012, PMID 22616008). Strain PC538. Condition: hyperactive: Grown in YEP-GAL for 6 h and cells were examined by microscopy for the characteristic filamentation response. Cells expressing a hyperactive allele MSB2-Δ100–818. Transcription factor gene deletion. Genes positively regulated (44):
YBR284W, KTA1, YIH1, YDR029W, YDR149C, EAF1, GET2, SWI4, OXA1, MPT5, YGR035C, UPF3, TPO2, YGR139W, TCD1, NEL1, SAM35, SMN1, MCM10, VHS2, YJL220W, YJL213W, YJL175W, BBC1, MTR2,
ENT4, SLS1, YSH1, RSC2, YLR379W, ATP10, LEU3, SPT5, YNL198C, YNL179C, YNL134C, YNL058C, YNR005C, SPO21, IRC10, SRP72, NHP6A, SWH1, YBL070C

RNA-seq - wt vs TF mutant (indirect evidence; Chow 2019, PMID 31053593). Strain PC538. Condition: YEP-Gal solid medium for 24 hr. Genes negatively regulated (213):
PAU8, PHO5, FES1, SND3, ADH5, TBS1, SPP381, ICS2, YBR287W, PHO89, PGK1, YCR013C, BUD23, YCR049C, ARE1, YCR050C, GIT1, BUD30, YDL129W, ATG20, BDF2, PRP11, SIR2, PRM7, BSC1,
GPM2, ENA5, ENA1, HEM13, SNF11, ARP10, INO2, HSP42, UPC2, LYS4, YDR274C, RRP45, MRX8, HXT6, ITR1, SAM2, YEL073C, DLD3, PAU2, URA3, MIT1, TIR1, ERG28, SPO73, GPP2,
VTC1, MET6, SHC1, SSA4, DSE1, SPI1, BUR6, TOG1, ZNF1, RPL22B, HAC1, PAU5, ZRT1, DOC1, STR3, YGL165C, SUT1, PYC1, OLE1, YGL039W, MIG1, SCW11, PMC1, ERG25, FHN1,
BTN2, RTS3, ERG1, RNR4, ZPR1, RTA1, ENO1, BIO2, IMA1, PAU13, MUP3, RPL8A, OPI1, ERG11, NCP1, PCL5, NOP10, SPL2, DSE2, MPC2, ENO2, OYE2, PHO12, CSS1, PDR11,
TIR3, SET4, RNR2, TDH2, ANB1, URA8, TDA4, DAN1, MNN4, FAT3, ASH1, YKL153W, GPM1, MRP8, FBA1, MET14, YKR041W, YSR3, YKR075C, MTD1, MHT1, YCT1, YLL053C, AQY2, PAU17,
COX19, YEH1, RPL15A, PAU23, NHA1, NCW2, YLR198C, CRR1, TOP3, YLR257W, CTS1, MET17, TMA10, BDF1, INA1, CAR2, PHO84, HUG1, ERG6, PLB2, HXT2, FMS1, GTO3, HOR7, GFD1,
DIA1, FET4, PPN2, IGO1, YPT53, APJ1, SUN4, EFM6, YNR014W, EGO4, YNR064C, DSE4, COS10, HPF1, IZH4, ADH1, CMK2, YOL014W, IZH2, TIR4, TIR2, AUS1, SPP2, ALE1, WTM1,
HES1, DSE3, MUM3, MBF1, SNC2, YOR338W, YOR385W, PBI1, RPL7B, YPL197C, SUR1, OAZ1, VTC3, CMR3, RRG8, ASN1, PIN3, CDC19, YAR068W, PHO11, SRO77, RIB1, GPI18, RCR1, NRG2,
HSP26, AAC3, PRY3, TDH1, SNR11, DPI8, YLR256W-A, LSR1, SNR37, SNR42, YGR161W-C, YPR145C-A, YIL029W-A

RNA-seq - wt vs TF mutant (indirect evidence; Chow 2019, PMID 31053593). Strain PC538. Condition: YEP-Gal solid medium for 24 hr. Genes positively regulated (168):
OM14, VVS1, SRD1, PTC6, LRG1, YDL218W, PRR2, UGA4, MSH5, VCX1, NUR1, NRG1, RTR2, AFR1, SDH4, GIC2, SPC110, ATO3, YHP1, GIN4, SDH7, YDR537C, PAD1, AFG1, YEF1,
HVG1, YER084W, RGD2, AGX1, STE2, YIP4, GPG1, RIM8, RNA15, AGA2, MPO1, MSB2, KSS1, SCW4, RIM4, STE12, BIG1, YHR214W, YHR214W-A, SUC2, GUT2, AXL2, SIM1, PRM5, HOP1,
DFG10, CAP2, EMC5, BAR1, YIL014C-A, FAA3, YIA6, FLO11, MRS1, YJL163C, CIS3, FAR1, INO1, GLG2, URA2, ILM1, IBA57, YJR149W, PGU1, AAD10, FRE2, URA1, STE6, PIR3, GFA1,
CWP2, CWP1, LPX2, YKR012C, PRY2, KTR2, MSA2, PXL1, SRL3, FLO10, SDH2, MMM1, AFB1, YLR041W, NFG1, MLO50, RAX2, SHH4, TOS4, ATG39, YLR326W, LUG1, BUD8, ATG33, URA4,
SST2, AIM33, CAT2, BUB2, NCW1, INP2, PAH1, ALD3, ALD2, DDR48, YMR173W-A, CIK1, CLN1, ADH2, UBP15, YMR304C-A, SCW10, SNO4, WSC2, ALP1, MEP2, YNL134C, IDH1, SSN8, SPO1,
CPR8, AGA1, ZPS1, RIB4, MDH2, MSB4, NDJ1, ATP19, DDR2, PSK2, RGA1, YOR186W, MSB1, HIS3, SRL1, SPS4, SFG1, UBC11, FRE3, HSP33, ATP15, CIN2, GRE1, YIG1, CUP9,
SVS1, FRK1, HAL1, YPR078C, ATS1, SHE1, FUS3, CHS2, TIP1, TEC1, MPM1, YAR009C, YDR365W-B, YJR027W, GIP2, YDR210C-D, YDR261W-B, DPC7
